brequinar
Rattus norvegicus, Comparative Toxicogenomics Database, MeSH C046943

Brequinar results in decreased activity of protein:
- Dhodh (PMID 10658902)

Interactions in context:
- brequinar inhibits the reaction [DHODH protein results in increased metabolism of 4,5-dihydroorotic acid] (PMID 9802339)
- brequinar inhibits the reaction [DHODH protein results in increased metabolism of Quinones] (PMID 9802339)
- brequinar inhibits the reaction [DHODH protein results in increased oxidation of 4,5-dihydroorotic acid] (PMID 9776318)
